MNXR148660: UDP-alpha-D-galactose:2-(2-hydroxyacyl)sphingosine 1-beta-D-galactosyltransferase

Reaction: UDP (MNXM1102128) + 1-(beta-D-Galactosyl)-2-(2-hydroxyacyl)sphingosine (MNXM730723) = UDP-alpha-D-galactose (MNXM1104754) + 2-(2-Hydroxyacyl)sphingosine (MNXM729916)
Not balanced or not checked.
EC numbers: 2.4.1.47 (N-acylsphingosine galactosyltransferase)

The same reaction in each source database:
- KEGG R04322 (UDP-alpha-D-galactose:2-(2-hydroxyacyl)sphingosine 1-beta-D-galactosyltransferase): UDP-alpha-D-galactose + 2-(2-Hydroxyacyl)sphingosine <=> UDP + 1-(beta-D-Galactosyl)-2-(2-hydroxyacyl)sphingosine
